Ortholog: kelch-like protein 7
KEGG ortholog K10445
Symbol: KLHL7

Diseases:
* Retinitis pigmentosa (H00527)
* Cold-induced sweating syndrome (H00935)

Functional classification:
* KEGG Orthology (KO) > Brite Hierarchies > Protein families: genetic information processing > Ubiquitin system
* Ubiquitin system > Ubiquitin ligases (E3) > Multi subunit type E3 > Cul3 complex > Adoptor and target recognizing subunit (BTB)

Genes in model organisms:
* Homo sapiens (human): KLHL7
* Mus musculus (house mouse): Klhl7
* Rattus norvegicus (rat): Klhl7
* Danio rerio (zebrafish): klhl7

References:
* Kigoshi Y et al. Ubiquitin ligase activity of Cul3-KLHL7 protein is attenuated by autosomal dominant retinitis pigmentosa causative mutation. J Biol Chem 286:33613-21 (2011) doi:10.1074/jbc.M111.245126
